Causal activity model. Organism: Danio rerio.

1. activity of six2b [mutant phenotype: PMID 37952044]
   is causally upstream of or within pronephros morphogenesis [mutant phenotype: PMID 37952044]
Other statements:
- molecular_function
- pronephros morphogenesis
- six2b

Gene products: six2b

Model: Pronephros morphogenesis enabled by six2b Drer